Organism: Chromobacterium violaceum (strain ATCC 12472 / DSM 30191 / JCM 1249 / CCUG 213 / NBRC 12614 / NCIMB 9131 / NCTC 9757 / MK)

Sub-pathway: AMP from IMP
Step 1 of 2: Adenylosuccinate synthetase 1, gene purA1 (CV_0697), UniProt Q7P071, EC 6.3.4.4
  IMP + L-aspartate + GTP = N(6)-(1,2-dicarboxyethyl)-AMP + GDP + phosphate + 2 H(+) [RHEA:15753]
  Cofactors: Mg(2+)
  Location: Cytoplasm
  Function: Plays an important role in the de novo pathway of purine nucleotide biosynthesis. Catalyzes the first committed step in the biosynthesis of AMP from IMP.
  Evidence for the pathway: by sequence model
Step 1 of 2: Adenylosuccinate synthetase 2, gene purA2 (CV_3528), UniProt Q7NS98, EC 6.3.4.4
  IMP + L-aspartate + GTP = N(6)-(1,2-dicarboxyethyl)-AMP + GDP + phosphate + 2 H(+) [RHEA:15753]
  Cofactors: Mg(2+)
  Location: Cytoplasm
  Evidence for the pathway: by sequence model

Pathway: AMP biosynthesis via de novo pathway (purine metabolism) in Chromobacterium violaceum (strain ATCC 12472 / DSM 30191 / JCM 1249 / CCUG 213 / NBRC 12614 / NCIMB 9131 / NCTC 9757 / MK).
